Curated chemical-gene interactions, Comparative Toxicogenomics Database
Organism: Homo sapiens

The compound results in increased activity of protein:
- RELA (PMID 7491977)

The compound results in increased oxidation of protein:
- SOD1 (PMID 15096637)

The compound results in increased expression of mRNA:
- SOD2 (PMID 7476933)

Interactions in context:
- [the compound co-treated with Ascorbic Acid] results in increased expression of ACTA2 protein (PMID 17053324)
- the compound inhibits the reaction [Mercury results in decreased activity of AQP1 protein] (PMID 24028651)
- the compound inhibits the reaction [Mercuric Chloride inhibits the reaction [AQP3 protein results in increased transport of Water]] (PMID 9124401)
- CAT protein inhibits the reaction [the compound results in increased abundance of Hydrogen Peroxide] (PMID 7491977)
- [the compound co-treated with IL1A protein] results in increased expression of SOD2 protein (PMID 7476933)
- the compound promotes the reaction [IL1A protein results in increased expression of SOD2 mRNA] (PMID 7476933)
- the compound inhibits the reaction [Sodium Selenite results in decreased activity of MAPK8 protein] (PMID 10644709)
- the compound promotes the reaction [Mercuric Chloride inhibits the reaction [SLC3A2 protein results in increased uptake of Amino Acids, Peptides, and Proteins]] (PMID 9761775)
- the compound inhibits the reaction [[Copper co-treated with Hydrogen Peroxide] promotes the reaction [SOD1 protein binds to SOD1 protein]] (PMID 15096637)
- [the compound co-treated with TNF protein] results in increased expression of SOD2 protein (PMID 7476933)
- the compound promotes the reaction [TNF protein results in increased expression of SOD2 mRNA] (PMID 7476933)
- TNF protein promotes the reaction [the compound results in increased expression of SOD2 mRNA] (PMID 7476933)

Effects on cell and tissue processes:
- the compound inhibits the reaction [1-(2-cyano-3,12-dioxooleana-1,9-dien-28-oyl) imidazole results in increased apoptotic process], in Cell Line, Tumor, Pancreas (PMID 16118208)
- the compound inhibits the reaction [1-(5-Isoquinolinesulfonyl)-2-Methylpiperazine results in increased apoptotic process], in Blood Cells, HL-60 Cells (PMID 10353256)
- the compound inhibits the reaction [Cisplatin results in increased apoptotic process], in Blood Cells, HL-60 Cells (PMID 10353256)
- the compound inhibits the reaction [Cytarabine results in increased apoptotic process], in Blood Cells, HL-60 Cells (PMID 10353256)
- the compound inhibits the reaction [Dactinomycin results in increased apoptotic process], in Blood Cells, HL-60 Cells (PMID 10353256)
- the compound inhibits the reaction [Daunorubicin results in increased apoptotic process], in Blood Cells, HL-60 Cells (PMID 10353256)
- the compound inhibits the reaction [Omeprazole analog results in increased apoptotic process], in Neutrophils (PMID 18336733)
- the compound results in increased negative regulation of monooxygenase activity, in Microsomes, Liver (PMID 28726718)
- [the compound results in increased negative regulation of monooxygenase activity] which results in decreased oxidation of Dextromethorphan, in Microsomes, Liver (PMID 28726718)
- [[the compound results in increased negative regulation of monooxygenase activity] which results in decreased oxidation of Dextromethorphan] which results in decreased chemical synthesis of Dextrorphan, in Microsomes, Liver (PMID 28726718)
- [the compound results in increased negative regulation of monooxygenase activity] which results in decreased oxidation of Mephenytoin, in Microsomes, Liver (PMID 28726718)
- [[the compound results in increased negative regulation of monooxygenase activity] which results in decreased oxidation of Mephenytoin] which results in decreased chemical synthesis of 4-hydroxymephenytoin, in Microsomes, Liver (PMID 28726718)
- [the compound results in increased negative regulation of monooxygenase activity] which results in decreased oxidation of Midazolam, in Microsomes, Liver (PMID 28726718)
- [[the compound results in increased negative regulation of monooxygenase activity] which results in decreased oxidation of Midazolam] which results in decreased chemical synthesis of 1-hydroxymethylmidazolam, in Microsomes, Liver (PMID 28726718)
- [the compound results in increased negative regulation of monooxygenase activity] which results in decreased oxidation of Tacrine, in Microsomes, Liver (PMID 28726718)
- [[the compound results in increased negative regulation of monooxygenase activity] which results in decreased oxidation of Tacrine] which results in decreased chemical synthesis of velnacrine, in Microsomes, Liver (PMID 28726718)
- [the compound results in increased negative regulation of monooxygenase activity] which results in decreased oxidation of Testosterone, in Microsomes, Liver (PMID 28726718)
- [[the compound results in increased negative regulation of monooxygenase activity] which results in decreased oxidation of Testosterone] which results in decreased chemical synthesis of 6 beta-hydroxytestosterone, in Microsomes, Liver (PMID 28726718)
- [the compound results in increased negative regulation of monooxygenase activity] which results in decreased oxidation of Warfarin, in Microsomes, Liver (PMID 28726718)
- [[the compound results in increased negative regulation of monooxygenase activity] which results in decreased oxidation of Warfarin] which results in decreased chemical synthesis of 7-hydroxywarfarin, in Microsomes, Liver (PMID 28726718)
- the compound inhibits the reaction [[Mercury results in decreased activity of AQP1 protein] inhibits the reaction [Lipopolysaccharides affects positive regulation of cell volume]], in Granulocytes, Cells, Cultured (PMID 24028651)
- the compound promotes the reaction [IL1A protein results in increased positive regulation of NF-kappaB transcription factor activity], in Lung, Cell Line, Tumor (PMID 7476933)
- the compound promotes the reaction [TNF protein results in increased positive regulation of NF-kappaB transcription factor activity], in Lung, Cell Line, Tumor (PMID 7476933)
- the compound results in decreased positive regulation of NF-kappaB transcription factor activity, in Lung, Cell Line, Tumor (PMID 7491977)
- [toxoflavin co-treated with the compound] results in increased reactive oxygen species metabolic process (PMID 35840659)
- [[toxoflavin co-treated with the compound] results in increased reactive oxygen species metabolic process] which results in increased abundance of Reactive Oxygen Species (PMID 35840659)
- the compound inhibits the reaction [1-(2-cyano-3,12-dioxooleana-1,9-dien-28-oyl) imidazole results in increased regulation of mitochondrial membrane potential], in Cell Line, Tumor, Pancreas (PMID 16118208)
- the compound inhibits the reaction [Mercuric Chloride inhibits the reaction [AQP3 protein results in increased water transport]], in Oocytes, Cells, Cultured (PMID 9124401)

Compound: Mercaptoethanol (MeSH D008623)
